Organism: Haloarcula marismortui (strain ATCC 43049 / DSM 3752 / JCM 8966 / VKM B-1809) (Halobacterium marismortui)

Sub-pathway: UDP from UMP (UMPK route)
Step 1 of 1: Uridylate kinase, gene pyrH (rrnAC3174), UniProt Q5UXX3, EC 2.7.4.22
  UMP + ATP = UDP + ADP [RHEA:24400]
  Regulation: Inhibited by UTP.
  Location: Cytoplasm
  Function: Catalyzes the reversible phosphorylation of UMP to UDP.
  Evidence for the pathway: by sequence model

Sub-pathway: CTP from UDP
Step 2 of 2: CTP synthase, gene pyrG (rrnAC3471), UniProt Q5UX57, EC 6.3.4.2
  UTP + L-glutamine + ATP + H2O = CTP + L-glutamate + ADP + phosphate + 2 H(+) [RHEA:26426]
  L-glutamine + H2O = L-glutamate + NH4(+) [RHEA:15889]
  UTP + NH4(+) + ATP = CTP + ADP + phosphate + 2 H(+) [RHEA:16597]
  Regulation: Allosterically activated by GTP, when glutamine is the substrate; GTP has no effect on the reaction when ammonia is the substrate. The allosteric effector GTP functions by stabilizing the protein conformation that binds the tetrahedral intermediate(s) formed during glutamine hydrolysis. Inhibited by the product CTP, via allosteric rather than competitive inhibition.
  Evidence for the pathway: by sequence model

Pathway: CTP biosynthesis via de novo pathway (pyrimidine metabolism) in Haloarcula marismortui (strain ATCC 43049 / DSM 3752 / JCM 8966 / VKM B-1809) (Halobacterium marismortui).
